PTEN/PI3K/AKT/FOXO3 signaling and pathway modulators
Primordial follicle activation as new treatment for primary ovarian insufficiency. Hye Nam Lee, et al. Clin Exp Reprod Med. 2019 Jun;46(2):43-49. PMC6572666, Figure 1

PTEN/PI3K/AKT/FOXO3 signaling and pathway modulators. RTK, receptor tyrosine kinase; PI3K, phosphatidylinositol-3-kinase; PIP2, phosphatidylinositol-4,5-bisphosphate; PIP3, phosphatidylinositol-3,4,5-trisphosphate; PDK1, phosphatidylinositol-dependent kinase 1; AKT, protein kinase B; P; phosphate group; FOXO3, forkhead box O3; PTEN, phosphatase and tensin homolog.

Text mining of the figure suggests these Homo sapiens genes: AKT2, AKT3, PIK3R4, AKT1, PIK3R5, PIK3R3, FOXO3, PIK3R6, PIK3CD, PIK3CA, PIK3CB, PIK3CG
